# The Nodal Modulator (NOMO) Family (TC 8.A.146)

Transporter Classification Database family. Class 8: Accessory Factors Involved in Transport; subclass 8.A: Auxiliary transport proteins.

The Nodal Modulator (NOMO) Family McGilvray et al. 2020 described a ~ 360 kDa ribosome-associated complex comprising the core Sec61 channel (TC# 3.A.5.9.1) and five accessory factors: TMCO1 (TC# 1.A.106.1.1), CCDC47 (TC# 8.A.142.1.1) and the Nicalin (TC# 8.A.144.1.1)-TMEM147 (TC# 8.A.145.1.1)-NOMO 2 (TC# 8.A.146.1.1) complex. Cryo-EM revealed a large assembly at the ribosome exit tunnel organized around a central membrane cavity. Similar to protein-conducting channels that facilitate movement of TMSs, cytosolic and luminal funnels in TMCO1 and TMEM147, respectively, suggested routes into the central membrane cavity. High-throughput mRNA sequencing showed selective translocon engagement with hundreds of different multi-pass membrane proteins. Consistent with a role in multi-pass membrane protein biogenesis, cells lacking different accessory components of this complex showed reduced levels of one such client, the glutamate transporter EAAT1 (TC# 2.A.23.2.6). These findings identified a human translocon and provided a molecular framework for understanding its role in multi-pass membrane protein biogenesis (McGilvray et al. 2020).